CAPN2 (Homo sapiens): relations recorded in Comparative Toxicogenomics Database
Gene-to-gene relations here were derived automatically, often by joining two papers through a shared chemical. They need not mean that one gene acts on the other.

CAPN2 changes the state of BAK1 [PMID 35525317]; BAX [PMID 35525317]; CASP3 [PMID 35525317]; CASP9 [PMID 35525317]; GSDME [PMID 35525317].
CAPN2 controls expression of CEBPB [PMID 34973135]; HDAC3 [PMID 34973135]; RELA [PMID 34973135].
CAPN2 has its expression controlled by CEBPB [PMID 34973135]; EGF [PMID 24758408]; FGF2 [PMID 37664457]; INS [PMID 28628672]; NOG [PMID 27188386]; RELA [PMID 34973135]; TGFB1 [PMID 30165855].
CAPN2 has its state changed by AQP7 [PMID 11972053, 32406909]; AQP9 [PMID 11972053, 19341753, 32406909]; AS3MT [PMID 28537708, 32406909]; CTSL [PMID 23968587, 32406909]; GSTO1 [PMID 16930657, 32406909]; PNP [PMID 12928150, 19248796, 32406909]; SLCO1B1 [PMID 16479312, 32406909].
CAPN2 is affected by (-)-epigallocatechin 3-gallate [PMID 31195006]; (Z)-3-(4-iodophenyl)-2-mercaptoacrylic acid [PMID 21368866]; 17beta-estradiol [PMID 20823114, 24758408, 30165855]; 17beta-hydroxy-5alpha-androstan-3-one [PMID 29581250]; 2,2',4,4'-Tetrabromodiphenyl ether [PMID 31675489]; 2,4,6-tribromophenol [PMID 31675489]; 2,4-dibromophenyl 2,4,6-tribromophenyl ether [PMID 31675489]; 3,3',5,5'-tetrabromobisphenol A [PMID 31675489]; 3-isobutyl-1-methyl-7H-xanthine [PMID 28628672]; 4,4'-sulfonyldiphenol [PMID 31601247]; 4-hydroxynon-2-enal [PMID 12419474]; 4-phenylbutyric acid [PMID 34973135]; 5-aza-2'-deoxycytidine [PMID 17330099]; 8-Br-cAMP [PMID 22079614]; Ammothamnine [PMID 33241020]; Arsenic Trioxide [PMID 19695276]; BAPTA [PMID 28181380]; Bisphenol B [PMID 34186270]; Cuprizon [PMID 34122009]; Honokiol [PMID 34973135]; N(alpha)-methyl-L-tryptophan [PMID 31054353]; N-nitrosodimethylamine [PMID 17547211]; acetylsalicylic acid [PMID 15928584]; acrolein [PMID 32845096]; aflatoxin B1 [PMID 20106945, 21632981, 21641981, 27153756, 30157460].
CAPN2 is affected by all-trans-retinoic acid [PMID 17460283, 33167477]; aristolochic acid A [PMID 33212167]; arsenite(3-) [PMID 32406909]; benzo[a]pyrene [PMID 17690111, 20106945, 21632981, 22316170, 26001963, 27901495 and 1 more]; benzo[e]pyrene [PMID 30157460]; bis(2-ethylhexyl) phthalate [PMID 31163220]; bisphenol A [PMID 28628672, 30903817, 31601247, 31675489, 32387340, 37567409]; bisphenol F [PMID 34186270]; bucladesine [PMID 20823114]; cadmium atom [PMID 22562489]; cadmium dichloride [PMID 26472689]; caffeine [PMID 31195006]; calcitriol [PMID 21592394]; cannabidiol [PMID 28025562, 34122009]; cantharidin [PMID 27113412]; carbamazepine [PMID 25979313]; casticin [PMID 27862857]; cisplatin [PMID 17567590, 21368866, 35525317]; cobalt dichloride [PMID 19320972]; copper(II) sulfate [PMID 19549813]; cyclosporin A [PMID 20106945, 21632981, 25562108]; dexamethasone [PMID 28628672]; dibenzo[a,l]pyrene [PMID 17690111]; dicrotophos [PMID 28302478]; dorsomorphin [PMID 27188386].
CAPN2 is affected by fisetin [PMID 28181380]; geneticin [PMID 15241557]; glimepiride [PMID 33652124]; glyburide [PMID 33652124]; hydrogen peroxide [PMID 12419474, 23410634]; indometacin [PMID 28628672]; ivermectin [PMID 32959892]; lipopolysaccharide [PMID 19675143, 34474083]; medroxyprogesterone acetate [PMID 20823114]; menadione [PMID 23410634]; methapyrilene [PMID 30157460]; methylmercury chloride [PMID 28001369]; nickel atom [PMID 24768652]; ozone [PMID 32845096]; paracetamol [PMID 21420995, 22230336, 29246445, 33387578]; phenobarbital [PMID 35881160]; phenylmercury acetate [PMID 26272509, 27188386]; quercetin [PMID 21632981]; raloxifene hydrochloride [PMID 14699072]; sodium arsenite [PMID 12760830, 18674524, 33241020, 37682722]; surfactin peptide [PMID 34850538]; tamoxifen [PMID 14699072]; temozolomide [PMID 31758290]; tert-butyl hydroperoxide [PMID 12419474, 23410634]; testosterone [PMID 21592394].
CAPN2 is affected by testosterone enanthate [PMID 17440010]; valproic acid [PMID 25979313]; vorinostat [PMID 17330099].
CAPN2 is in a complex with G3BP1.